Relations of Homo sapiens CHTF8 in Comparative Toxicogenomics Database, through Pathway Commons

CHTF8 is affected by 14-Deoxy-11,12-didehydroandrographolide [PMID 22101062]; Lactic Acid [PMID 30851411]; N(alpha)-methyl-L-tryptophan [PMID 31054353]; atrazine [PMID 22378314]; bisphenol A [PMID 31601247, 33376534]; butanal [PMID 26079696]; cyclosporin A [PMID 25562108]; doxorubicin [PMID 29803840]; fulvestrant [PMID 31601247]; iron dichloride [PMID 35984750]; ivermectin [PMID 32959892]; leflunomide [PMID 28988120]; nickel atom [PMID 23195993]; pentanal [PMID 26079696]; quercetin [PMID 21632981]; valproic acid [PMID 25979313, 29154799].